A KEGG ortholog group

Pathways
Oxidative phosphorylation (map00190)
Metabolic pathways (map01100)
Thermogenesis (map04714)
Alzheimer disease (map05010)
Parkinson disease (map05012)
Amyotrophic lateral sclerosis (map05014)
Huntington disease (map05016)
Prion disease (map05020)
Pathways of neurodegeneration - multiple diseases (map05022)
Chemical carcinogenesis - reactive oxygen species (map05208)
Diabetic cardiomyopathy (map05415)

Modules
F-type ATPase, eukaryotes (M00158)

The ortholog described above: F-type H+-transporting ATPase subunit 6
KEGG ortholog K02131
Symbol: ATPeF0F6, ATP5J

Genes in model organisms
Homo sapiens (human): ATP5PF
Mus musculus (house mouse): Atp5pf
Drosophila melanogaster (fruit fly): ATPsynCF6
Rattus norvegicus (rat): Atp5pf
Danio rerio (zebrafish): atp5pf

Cross-references
TC: 3.A.2.1

References
Higuti T et al. Molecular cloning of cDNA for the import precursor of human coupling factor 6 of H(+)-ATP synthase in mitochondria. Biochem Biophys Res Commun 178:793-9 (1991) PMID:1830479
